RHEA:53144: N-(5Z,8Z,11Z,14Z-eicosatetraenoyl)-ethanolamine + reduced [NADPH--hemoprotein reductase] + O2 = N-(11,12-epoxy-5Z,8Z,14Z-eicosatrienoyl)-ethanolamine + oxidized [NADPH--hemoprotein reductase] + H2O + H(+)

Left side:
- N-(5Z,8Z,11Z,14Z-eicosatetraenoyl)-ethanolamine [anandamide]: CHEBI:2700; formula C22H37NO2, charge 0; SMILES CCCCC/C=C\C/C=C\C/C=C\C/C=C\CCCC(=O)NCCO
- reduced [NADPH--hemoprotein reductase]: GENERIC:11964; reactive part FMNH2 (CHEBI:57618)
- O2 [dioxygen]: CHEBI:15379; formula O2, charge 0; SMILES O=O
Right side:
- N-(11,12-epoxy-5Z,8Z,14Z-eicosatrienoyl)-ethanolamine [N-[(5Z,8Z,14Z)-11,12-epoxyicosatrienoyl]ethanolamine]: CHEBI:136990; formula C22H37NO3, charge 0; SMILES CCCCC/C=C\CC1OC1C/C=C\C/C=C\CCCC(=O)NCCO
- oxidized [NADPH--hemoprotein reductase]: GENERIC:11965; reactive part FMN (CHEBI:58210)
- H2O [water]: CHEBI:15377; formula H2O, charge 0; SMILES O
- H(+) [hydron]: CHEBI:15378; formula H, charge 1; SMILES [H+]
Reaction SMILES (left to right): CCCCC/C=C\C/C=C\C/C=C\C/C=C\CCCC(=O)NCCO.CC1=C(C)C=C2C(=C1)NC1=C(NC(=O)NC1=O)N2C[C@H](O)[C@H](O)[C@H](O)COP(=O)([O-])[O-].O=O>>CCCCC/C=C\CC1OC1C/C=C\C/C=C\CCCC(=O)NCCO.CC1=C(C)C=C2C(=C1)/N=C1/C(=O)[N-]C(=O)N=C1N2C[C@H](O)[C@H](O)[C@H](O)COP(=O)([O-])[O-].[H]O[H].[H+]
Status: approved, chemically balanced.
Gene Ontology function: GO:0062188 anandamide 11,12 epoxidase activity

Enzymes curated in Swiss-Prot (5 proteins, 3 organisms):
- Homo sapiens (Human): CYP3A4, Cytochrome P450 3A4 (P08684; physiological direction left-to-right; experimental; PMID:20702771); CYP2D6, Cytochrome P450 2D6 (P10635; physiological direction left-to-right; experimental; PMID:18698000, PMID:21289075); CYP2B6, Cytochrome P450 2B6 (P20813; physiological direction left-to-right; experimental; PMID:21289075)
- Pan paniscus (Pygmy chimpanzee) (Bonobo): CYP2D6, Cytochrome P450 2D6 (Q2XNC9; physiological direction left-to-right; by similarity)
- Pan troglodytes (Chimpanzee): CYP2D6, Cytochrome P450 2D6 (Q2XNC8; physiological direction left-to-right; by similarity)

Literature: PMID:21289075, PMID:20702771, PMID:18698000
